Tetrachlorvinphos
Gallus gallus, Comparative Toxicogenomics Database, MeSH D013751

Interactions in context:
- Tetrachlorvinphos inhibits the reaction [[6-fluorotestosterone co-treated with Norgestrel] binds to and results in increased activity of AR protein] (PMID 33049310)
- Tetrachlorvinphos binds to and results in increased activity of ESR1 protein (PMID 33049310)
